Reaction: C20913 <=> C20914 + CO2
KEGG reaction R10887

[Equation]
C20913 <=> C20914 + CO2

[Compounds]
- CO2 (C00011, CO2)
- C20913 (C20913, C8H14N2O6)
- C20914 (C20914, C7H14N2O4)

[Substrate-product pairs]
- C20913 / C20914 (RC00517)

[Pathways]
- Monobactam biosynthesis (map00261)
- Biosynthesis of secondary metabolites (map01110)

[Enzymes]
- (EC 4.1.1.-)

[Orthologs]
- decarboxylase (tabA, K19108)

[Comment]
- proposed pathway
- decarboxylase, not yet characterized sufficiently
